Effects of Dietary Advanced Glycation End-Products on Neurocognitive and Mental Disorders
The Effects of Dietary Advanced Glycation End-Products on Neurocognitive and Mental Disorders. Nathan M. D’Cunha, et al. Nutrients. 2022 Jun;14(12):2421. PMC9227209, F1

Molecular pathways underpinning the effects of AGEs in the pathogenesis of neurologicognitive and mental disorders. AGEs bind to the RAGE receptor located on the blood–brain barrier, which allows AGEs to enter the brain and to also activate RAGE signalling []. RAGE signalling activates nuclear factor kappa B (NF-κB) within glial cells, resulting in the activation of pro-inflammatory cytokines and reactive oxygen species (ROS) production within the brain []. The neuroinflammation and ROS support amyloid beta (β) production and promote neuronal cell death []. RAGE signalling and production downregulates specific AGE detoxification pathways, involving the ubiquitin–proteasome system (UPS) and autophagy [,]. This impaired detoxification further contributes to intracellular AGEs accumulation and upregulating amyloid precursor proteins (APP), leading to amyloid β production []. AGEs form cross-links with aggregate tau protein and alpha-synuclein [,], in addition to possibly impairing the brain’s microstructure through protein cross-links []. AGEs may reduce the brain-derived neurotrophic factor (BDNF) and tropomyosin receptor kinase B (TrkB) signalling pathway, thereby impairing neuroplasticity []. ↑ = increase/upregulate, ↓ = decrease/downregulate.
